MNXR183100: reaction in the MetaNetX namespace

Reaction: di-trans,octa-cis-undecaprenyl diphosphate + (GlcNAc)1(MurNAc)1(*)1(D-Ala-D-Ala-A2pm-gamma-D-Glu-Ala)1(PP-Und)1 = (GlcNAc)1(MurNAc)1(D-Ala-D-Ala-A2pm-gamma-D-Glu-Ala)1(PP-Und)1
Not balanced or not checked.

The same reaction in each source database:
- ModelSEED rxn39636: (GlcNAc)1(MurNAc)1(D-Ala-D-Ala-A2pm-gamma-D-Glu-Ala)1(PP-Und)1 = Bactoprenyl diphosphate + (GlcNAc)1(MurNAc)1(*)1(D-Ala-D-Ala-A2pm-gamma-D-Glu-Ala)1(PP-Und)1
